Peroxisomal fatty acid beta-oxidation in Candida glabrata (strain ATCC 2001 / BCRC 20586 / JCM 3761 / NBRC 0622 / NRRL Y-65 / CBS 138) (Yeast) (Nakaseomyces glabratus)

Class: Lipid metabolism

Member: Acyl-coenzyme A oxidase, gene POX1 (CAGL0A03740g), UniProt Q6FY63, EC 1.3.3.6
  a 2,3-saturated acyl-CoA + O2 = a (2E)-enoyl-CoA + H2O2 [RHEA:38959]
  Cofactors: FAD
  Location: Peroxisome
